Metabolic pathways involved in the biosynthesis of 5-aminolevulinic acid (5-ALA) and the metabolic engineering strategies applied in this study to enhance its production
Systems metabolic engineering of dual pathways with stage-specific activation for high-level 5-aminolevulinic acid production in Escherichia coli. Yanghao Liu, et al. Synth Syst Biotechnol. 2026 Mar;11(NA). PMC12492688, F1

Metabolic pathways involved in the biosynthesis of 5-aminolevulinic acid (5-ALA) and the metabolic engineering strategies applied in this study to enhance its production. A green arrow represents an overexpressed gene, a blue arrow represents a weakening gene, and a red arrow represents a deleted gene. EMP pathway, Embden–Meyerhof–Parnas pathway; NOG pathway, non-oxidative glycolysis; C4 pathway, Shemin pathway; C5 pathway, Beale pathway; CIT, citrate; ICT, isocitrate; α-KG, 2-oxoglutarate; SUC-COA, succinyl-CoA; SUC, succinic acid; FUM, fumaric acid; MAL, l-malic acid; OAA, oxalacetic acid; Glu, l-glutamate; GLA-tRNA, l-glutamyl-tRNA; GSA, l-glutamate-1-semialdehyde; 5-ALA, 5-aminolevulinic acid; PBG, porphobilinogen; HMB, hydroxymethylbilane; acnA, aconitate hydratase; icd, socitrate dehydrogenase; gdhA, glutamate dehydrogenase; gltX, glutamyl-tRNA synthetase; hemA, glutamyl tRNA reductase; hemL, glutamate-1-semialdehyde aminotransferase; hemB, porphobilinogen synthase; sucC, succinyl-CoA synthetase beta subunit; sucD, succinyl-CoA synthetase alpha subunit; hemA∗, 5-aminolevulinate synthase; xpk, phosphoketolase; pta, phosphate acetyltransferase; rhtA, threonine and homoserine efflux system; eamA, cysteine and O-acetyl-l-serine efflux system; dppA, dipeptide transporter; grxA, redox coenzyme for ribonucleotide reductase; katE, hydroperoxidase; sodB, superoxide dismutase; PLP, pyridoxal 5′-phosphate; PN, pyridoxine; PNP, pyridoxine phosphate; epd, d-erythrose 4-phosphate dehydrogenase; pdxJ, pyridoxine 5-phosphate synthase; pdxH, pyridoxine 5′-phosphate oxidase; ROS,reactive oxygen species

Candidate Homo sapiens genes, from OCR of the figure and alias matching: NOG, MAL, PNP
